Pathway: CTP biosynthesis via de novo pathway
Organism: Lactobacillus johnsonii (strain CNCM I-12250 / La1 / NCC 533)

Class: Pyrimidine metabolism

Sub-pathway: UDP from UMP (UMPK route)
Step 1 of 1: Uridylate kinase, gene pyrH (LJ_1498), UniProt Q74IR8, EC 2.7.4.22
  UMP + ATP = UDP + ADP [RHEA:24400]
  Regulation: Allosterically activated by GTP. Inhibited by UTP.
  Location: Cytoplasm
  Evidence for the pathway: by sequence model

Sub-pathway: CTP from UDP
Step 2 of 2: CTP synthase, gene pyrG (LJ_0224), UniProt Q74LG2, EC 6.3.4.2
  UTP + L-glutamine + ATP + H2O = CTP + L-glutamate + ADP + phosphate + 2 H(+) [RHEA:26426]
  L-glutamine + H2O = L-glutamate + NH4(+) [RHEA:15889]
  UTP + NH4(+) + ATP = CTP + ADP + phosphate + 2 H(+) [RHEA:16597]
  Regulation: Allosterically activated by GTP, when glutamine is the substrate; GTP has no effect on the reaction when ammonia is the substrate. The allosteric effector GTP functions by stabilizing the protein conformation that binds the tetrahedral intermediate(s) formed during glutamine hydrolysis. Inhibited by the product CTP, via allosteric rather than competitive inhibition.
  Evidence for the pathway: by sequence model
